Ortholog: matrin 3
KEGG ortholog K13213
Symbol: MATR3

## Pathways
Amyotrophic lateral sclerosis (map05014)

## Diseases
Amyotrophic lateral sclerosis (ALS) (H00058)

## Functional classification
KEGG Orthology (KO) > Brite Hierarchies > Protein families: genetic information processing > Spliceosome
Spliceosome > Other splicing related proteins > Spliceosome associated proteins (SAPs) > Other SAPs

## Genes in model organisms
Homo sapiens (human): MATR3
Mus musculus (house mouse): Matr3
Rattus norvegicus (rat): Matr3-ps2, Matr3
Danio rerio (zebrafish): matr3l1.2

## References
Zhang Z and Carmichael GG. The fate of dsRNA in the nucleus: a p54(nrb)-containing complex mediates the nuclear retention of promiscuously A-to-I edited RNAs. Cell 106:465-75 (2001) doi:10.1016/S0092-8674(01)00466-4
Belgrader P et al. Molecular cloning of matrin 3. A 125-kilodalton protein of the nuclear matrix contains an extensive acidic domain. J Biol Chem 266:9893-9 (1991) PMID:2033075
